Pathway figure: Immune signaling in C
Paper: Characterization of innate immunity genes in the parasitic nematode Brugia malayi. Silvia Libro, et al. Symbiosis. 2016;68:145-155. PMC4826884, Fig. 2
Possible Homo sapiens genes, matched automatically to the figure's text: PDK1, AKT2, AKT1, SGK1

Caption: Immune signaling in C. elegans host defense. In C. elegans, the TGF-β pathway regulates body morphology and immunity, the p38 MAPK pathway induces synthesis of C-type lectins and antimicrobials in response to bacterial pathogens and the Daf2-Daf16 (aka FOXO) insulin pathway is activated by stress and bacterial infection. Red and blue circles indicate components of the pathways that exhibited respectively up- or down-regulation in immune-challenged B. malayi females
